A mathematical model

Component concentrations
  values: HCO3_int = 0 mM, HCO3_ext = 0 mM, Cl_int = 1 mM, Cl_ext = 1 mM
  d(HCO3_int)/dtime = 0
  d(HCO3_ext)/dtime = 0
  d(Cl_int)/dtime = 1
  d(Cl_ext)/dtime = 1

This is Weinstein_2000_AE1 (CellML model, repository ModelEngineering/ExplorerSB).

Publication: PMID 10894785

This is the CellML description of the Weinstein 2000 quantitative model of AE1 (Cl/HCO3 exchanger)
renal ion transport kidney medullary collecting duct